Text mining of the figure suggests these Homo sapiens genes: NGF, TRA, 107966124

Caption: Ephrin and neurotrophin signaling pathways in primary neurons. Analysis using the Ingenuity Pathway Analysis software showed that ephrin (A) and neurotrophin (B) are among the pathways that control the highest number of neuronal-specific functions and showed a majority of genes have change in gene expression. Red, upregulated; green, downregulated; white, no change. Ephrin pathway: dynamic change in gene expression (up- and downregulation) is observed for molecules related to growth cone collapse, axon retraction, and cell repulsion, with upregulation of genes related to cell growth, dendritic spine morphogenesis, synaptic plasticity, and axon guidance. Neurotrophin pathway: there is a downregulation of genes related to apoptosis, and upregulation of genes related to synaptic plasticity; predominantly upregulation of genes related to neurite outgrowth.
Paper: Identification of a neuronal gene expression signature: role of cell cycle arrest in murine neuronal differentiation in vitro. Hady Felfly, et al. Am J Physiol Regul Integr Comp Physiol. 2011 Sep;301(3):R727-R745. PMC3174756, Fig. 5
Pathway figure: Ephrin and neurotrophin signaling pathways in primary neurons
